# 1,7-Diphospho-1-epi-valienol + Nucleoside triphosphate <=> NDP-1-epi-valienol 7-phosphate + Diphosphate
KEGG reaction R11246

[Equation]
1,7-Diphospho-1-epi-valienol + Nucleoside triphosphate <=> NDP-1-epi-valienol 7-phosphate + Diphosphate

[Compounds]
  Diphosphate (C00013, H4P2O7)
  Nucleoside triphosphate (C00201, C5H12O13P3R)
  1,7-Diphospho-1-epi-valienol (C21206, C7H14O11P2)
  NDP-1-epi-valienol 7-phosphate (C21207, C12H22O17P3R)

[Substrate-product pairs]
  1,7-Diphospho-1-epi-valienol / NDP-1-epi-valienol 7-phosphate (RC00002)

[Pathways]
  Acarbose and validamycin biosynthesis (map00525)
  Metabolic pathways (map01100)
  Biosynthesis of secondary metabolites (map01110)

[Modules]
  Acarbose biosynthesis, sedoheptulopyranose-7P => acarbose (M00814)

[Enzymes]
  valienol-1-phosphate guanylyltransferase (EC 2.7.7.91)

[Orthologs]
  valienol-1-phosphate guanylyltransferase (acbR, vldB, K20427)

[References]
  Yang J et al. Nucleotidylation of unsaturated carbasugar in validamycin biosynthesis. Org Biomol Chem 9:438-49 (2011) PMID:20981366
